AT5G04760 regulon (part 2 of 2)
Arabidopsis thaliana, PlantRegMap

Regulator gene: Duplicated homeodomain-like superfamily protein

- AT3G23300, S-adenosyl-L-methionine-dependent methyltransferases superfamily protein: ChIP-seq (seedling)
- FIB4 (AT3G23400), Plastid-lipid associated protein PAP / fibrillin family protein: ChIP-seq (seedling)
- AT3G23450, uncharacterized protein: ChIP-seq (seedling)
- KINESIN-12B (AT3G23670), phragmoplast-associated kinesin-related protein: ChIP-seq (seedling)
- Tic22-III (AT3G23710), Tic22-like family protein: ChIP-seq (seedling)
- AT3G23740, uncharacterized protein: ChIP-seq (seedling)
- SBP3 (AT3G23800), selenium-binding protein 3: ChIP-seq (seedling)
- AT3G24150, uncharacterized protein: ChIP-seq (seedling)
- MYB305 (AT3G24310), myb domain protein 305: ChIP-seq (seedling)
- CHR40 (AT3G24340), chromatin remodeling 40: ChIP-seq (seedling)
- AT3G24670, Pectin lyase-like superfamily protein: ChIP-seq (seedling)
- CYP71B3 (AT3G26220), cytochrome P450, family 71, subfamily B, polypeptide 3: ChIP-seq (seedling)
- AT3G26470, Powdery mildew resistance protein, RPW8 domain-containing protein: ChIP-seq (seedling)
- LWD2 (AT3G26640), Transducin/WD40 repeat-like superfamily protein: ChIP-seq (seedling)
- ARP2 (AT3G27000), actin related protein 2: ChIP-seq (seedling)
- UKL5 (AT3G27440), uridine kinase-like 5: ChIP-seq (seedling)
- AT3G27809, uncharacterized protein: ChIP-seq (seedling)
- AT3G27865, ncRNA: ChIP-seq (seedling)
- AT3G27884, ncRNA: ChIP-seq (seedling)
- AT3G28200, Peroxidase superfamily protein: ChIP-seq (seedling)
- PMZ (AT3G28210), zinc finger (AN1-like) family protein: ChIP-seq (seedling)
- CYP81D11 (AT3G28740), Cytochrome P450 superfamily protein: ChIP-seq (seedling)
- PHS1 (AT3G29320), Glycosyl transferase, family 35: ChIP-seq (seedling)
- AT3G30345, tRNA-Lys: ChIP-seq (seedling)
- JAZ11 (AT3G43440), jasmonate-zim-domain protein 11: ChIP-seq (seedling)
- AT3G43520, Transmembrane proteins 14C: ChIP-seq (seedling)
- AT3G43610, Spc97 / Spc98 family of spindle pole body (SBP) component: ChIP-seq (seedling)
- AT3G44120, F-box and associated interaction domains-containing protein: ChIP-seq (seedling)
- AT3G44630, Disease resistance protein (TIR-NBS-LRR class) family: ChIP-seq (seedling)
- AT3G45030, Ribosomal protein S10p/S20e family protein: ChIP-seq (seedling)
- AT3G45090, P-loop containing nucleoside triphosphate hydrolases superfamily protein: ChIP-seq (seedling)
- MLO3 (AT3G45290), Seven transmembrane MLO family protein: ChIP-seq (seedling)
- AT3G45410, Concanavalin A-like lectin protein kinase family protein: ChIP-seq (seedling)
- AT3G45710, Major facilitator superfamily protein: ChIP-seq (seedling)
- AT3G45840, Cysteine/Histidine-rich C1 domain family protein: ChIP-seq (seedling)
- AT3G46170, NAD(P)-binding Rossmann-fold superfamily protein: ChIP-seq (seedling)
- HSP17.4 (AT3G46230), heat shock protein 17.4: ChIP-seq (seedling)
- AT3G46280, kinase-like protein: ChIP-seq (seedling)
- HERK1 (AT3G46290), hercules receptor kinase 1: ChIP-seq (seedling)
- AT3G46490, 2-oxoglutarate (2OG) and Fe(II)-dependent oxygenase superfamily protein: ChIP-seq (seedling)
- AT3G46700, UDP-Glycosyltransferase superfamily protein: ChIP-seq (seedling)
- AT3G46810, Cysteine/Histidine-rich C1 domain family protein: ChIP-seq (seedling)
- AT3G47210, hypothetical protein (DUF247): ChIP-seq (seedling)
- PIMT1 (AT3G48330), protein-l-isoaspartate methyltransferase 1: ChIP-seq (seedling)
- AT3G49310, Major facilitator superfamily protein: ChIP-seq (seedling)
- AT3G49410, Transcription factor IIIC, subunit 5: ChIP-seq (seedling)
- RDR6 (AT3G49500), RNA-dependent RNA polymerase 6: ChIP-seq (seedling)
- AT3G49630, 2-oxoglutarate (2OG) and Fe(II)-dependent oxygenase superfamily protein: ChIP-seq (seedling)
- PEN3 (AT3G50110), PTEN 3: ChIP-seq (seedling)
- AT3G50190, transmembrane protein, putative (DUF247): ChIP-seq (seedling)
- AT3G50280, HXXXD-type acyl-transferase family protein: ChIP-seq (seedling)
- GATL2 (AT3G50760), galacturonosyltransferase-like 2: ChIP-seq (seedling)
- AT3G51171, F-box and associated interaction domains-containing protein: ChIP-seq (seedling)
- PAD1 (AT3G51260), 20S proteasome alpha subunit PAD1: ChIP-seq (seedling)
- AT3G51280, Tetratricopeptide repeat (TPR)-like superfamily protein: ChIP-seq (seedling)
- AT3G51650, stress response NST1-like protein: ChIP-seq (seedling)
- AT3G52110, interferon-activable protein: ChIP-seq (seedling)
- AT3G52220, leukocyte immunoglobulin-like receptor family A protein: ChIP-seq (seedling)
- AT3G52302: ChIP-seq (seedling)
- AT3G52670, miscRNA: ChIP-seq (seedling)
- AT3G52960, Thioredoxin superfamily protein: ChIP-seq (seedling)
- CYP76G1 (AT3G52970), cytochrome P450, family 76, subfamily G, polypeptide 1: ChIP-seq (seedling)
- UGT73C7 (AT3G53160), UDP-glucosyl transferase 73C7: ChIP-seq (seedling)
- RIP3 (AT3G53350), ROP interactive partner 4: ChIP-seq (seedling)
- AT3G53440, Homeodomain-like superfamily protein: ChIP-seq (seedling)
- NAKR3 (AT3G53530), Chloroplast-targeted copper chaperone protein: ChIP-seq (seedling)
- AT3G53650, Histone superfamily protein: ChIP-seq (seedling)
- AT3G54120, Reticulon family protein: ChIP-seq (seedling)
- AT3G54750, downstream neighbor of Son: ChIP-seq (seedling)
- PUB14 (AT3G54850), plant U-box 14: ChIP-seq (seedling)
- PDIL1-3 (AT3G54960), PDI-like 1-3: ChIP-seq (seedling)
- PHIP1 (AT3G55340), phragmoplastin interacting protein 1: ChIP-seq (seedling)
- UBC14 (AT3G55380), ubiquitin-conjugating enzyme 14: ChIP-seq (seedling)
- AT3G55580, Regulator of chromosome condensation (RCC1) family protein: ChIP-seq (seedling)
- AT3G55690, uncharacterized protein: ChIP-seq (seedling)
- AT3G55780, Glycosyl hydrolase superfamily protein: ChIP-seq (seedling)
- UGP3 (AT3G56040), UDP-glucose pyrophosphorylase 3: ChIP-seq (seedling)
- BZIP49 (AT3G56660), basic region/leucine zipper motif protein 49: ChIP-seq (seedling)
- SIB1 (AT3G56710), sigma factor binding protein 1: ChIP-seq (seedling)
- AT3G56870, uncharacterized protein: ChIP-seq (seedling)
- SDP1-LIKE (AT3G57140), sugar-dependent 1-like protein: ChIP-seq (seedling)
- INO80 (AT3G57300), DNA helicase INO80-like protein: ChIP-seq (seedling)
- AT3G57350, Nucleoporin interacting component (Nup93/Nic96-like) family protein: ChIP-seq (seedling)
- AT3G57420, transmembrane protein, putative (DUF288): ChIP-seq (seedling)
- AT3G57570, ARM repeat superfamily protein: ChIP-seq (seedling)
- AT3G57720, Protein kinase superfamily protein: ChIP-seq (seedling)
- AT3G57760, Protein kinase superfamily protein: ChIP-seq (seedling)
- AT3G58020, Chaperone DnaJ-domain superfamily protein: ChIP-seq (seedling)
- PDCB5 (AT3G58100), plasmodesmata callose-binding protein 5: ChIP-seq (seedling)
- AT3G58180, ARM repeat superfamily protein: ChIP-seq (seedling)
- LBD29 (AT3G58190), lateral organ boundaries-domain 29: ChIP-seq (seedling)
- AT3G58470, nucleic acid binding / methyltransferase: ChIP-seq (seedling)
- AT3G58540, uncharacterized protein: ChIP-seq (seedling)
- AT3G58600, Adaptin ear-binding coat-associated protein 1 NECAP-1: ChIP-seq (seedling)
- AT3G58610, ketol-acid reductoisomerase: ChIP-seq (seedling)
- AT3G58660, Ribosomal protein L1p/L10e family: ChIP-seq (seedling)
- AT3G59120, Cysteine/Histidine-rich C1 domain family protein: ChIP-seq (seedling)
- AT3G59130, Cysteine/Histidine-rich C1 domain family protein: ChIP-seq (seedling)
- AT3G59190, F-box/RNI-like superfamily protein: ChIP-seq (seedling)
- CR4 (AT3G59420), crinkly4: ChIP-seq (seedling)
- AT3G60050, Pentatricopeptide repeat (PPR) superfamily protein: ChIP-seq (seedling)
- CER7 (AT3G60500), 3'-5'-exoribonuclease family protein: ChIP-seq (seedling)
- AT3G60660, spindle/kinetochore-associated-like protein: ChIP-seq (seedling)
- AT3G60897: ChIP-seq (seedling)
- AT3G61100, Putative endonuclease or glycosyl hydrolase: ChIP-seq (seedling)
- AT3G61198, ncRNA: ChIP-seq (seedling)
- AT3G61240, DEA(D/H)-box RNA helicase family protein: ChIP-seq (seedling)
- AT3G61300, C2 calcium/lipid-binding plant phosphoribosyltransferase family protein: ChIP-seq (seedling)
- AT3G61870, plant/protein: ChIP-seq (seedling)
- IAA30 (AT3G62100), indole-3-acetic acid inducible 30: ChIP-seq (seedling)
- AT3G62240, RING/U-box superfamily protein: ChIP-seq (seedling)
- AT3G62470, Pentatricopeptide repeat (PPR) superfamily protein: ChIP-seq (seedling)
- AT3G62550, Adenine nucleotide alpha hydrolases-like superfamily protein: ChIP-seq (seedling)
- AT3G63270, nuclease: ChIP-seq (seedling)
- AT3G63290, 2-oxoglutarate (2OG) and Fe(II)-dependent oxygenase superfamily protein: ChIP-seq (seedling)
- BIL4 (AT3G63310), Bax inhibitor-1 family protein: ChIP-seq (seedling)
- AT3G63360, defensin-like protein: ChIP-seq (seedling)
- OTP86 (AT3G63370), Tetratricopeptide repeat (TPR)-like superfamily protein: ChIP-seq (seedling)
- AT4G00270, DNA-binding storekeeper protein-related transcriptional regulator: ChIP-seq (seedling)
- CYP86A2 (AT4G00360), cytochrome P450, family 86, subfamily A, polypeptide 2: ChIP-seq (seedling)
- AT4G00520, Acyl-CoA thioesterase family protein: ChIP-seq (seedling)
- LIF2 (AT4G00830), RNA-binding (RRM/RBD/RNP motifs) family protein: ChIP-seq (seedling)
- ATOZI1 (AT4G00860), monopolar spindle protein (DUF1138): ChIP-seq (seedling)
- AT4G00920, COP1-interacting protein-like protein: ChIP-seq (seedling)
- AT4G00980, zinc knuckle (CCHC-type) family protein: ChIP-seq (seedling)
- TROL (AT4G01050), thylakoid rhodanese-like protein: ChIP-seq (seedling)
- AT4G01570, Tetratricopeptide repeat (TPR)-like superfamily protein: ChIP-seq (seedling)
- AT4G01735, polyhomeotic-like protein: ChIP-seq (seedling)
- AT4G01740, Cysteine/Histidine-rich C1 domain family protein: ChIP-seq (seedling)
- AT4G01760, Cysteine/Histidine-rich C1 domain family protein: ChIP-seq (seedling)
- AT4G01870, tolB protein-like protein: ChIP-seq (seedling)
- SWN (AT4G02020), SET domain-containing protein: ChIP-seq (seedling)
- AT4G02120, CTP synthase family protein: ChIP-seq (seedling)
- SYP42 (AT4G02195), syntaxin of plants 42: ChIP-seq (seedling)
- AT4G02200, Drought-responsive family protein: ChIP-seq (seedling)
- AT4G02465, uncharacterized protein: ChIP-seq (seedling)
- ABP1 (AT4G02980), endoplasmic reticulum auxin binding protein 1: ChIP-seq (seedling)
- BSM (AT4G02990), Mitochondrial transcription termination factor family protein: ChIP-seq (seedling)
- AT4G03000, RING/U-box superfamily protein: ChIP-seq (seedling)
- AOP1 (AT4G03070), 2-oxoglutarate (2OG) and Fe(II)-dependent oxygenase superfamily protein: ChIP-seq (seedling)
- AT4G03100, Rho GTPase activating protein with PAK-box/P21-Rho-binding domain-containing protein: ChIP-seq (seedling)
- SYP123 (AT4G03330), syntaxin of plants 123: ChIP-seq (seedling)
- AT4G03380, uncharacterized protein: ChIP-seq (seedling)
- RLP46 (AT4G04220), receptor like protein 46: ChIP-seq (seedling)
- AT4G04790, Tetratricopeptide repeat (TPR)-like superfamily protein: ChIP-seq (seedling)
- AT4G09500, UDP-Glycosyltransferase superfamily protein: ChIP-seq (seedling)
- AT4G09520, Cofactor-independent phosphoglycerate mutase: ChIP-seq (seedling)
- ATPD (AT4G09650), F-type H+-transporting ATPase subunit delta: ChIP-seq (seedling)
- HSD5 (AT4G10020), hydroxysteroid dehydrogenase 5: ChIP-seq (seedling)
- ATHSP22.0 (AT4G10250), HSP20-like chaperones superfamily protein: ChIP-seq (seedling)
- AT4G10490, 2-oxoglutarate (2OG) and Fe(II)-dependent oxygenase superfamily protein: ChIP-seq (seedling)
- AT4G10800, BTB/POZ domain protein: ChIP-seq (seedling)
- RDR2 (AT4G11130), RNA-dependent RNA polymerase 2: ChIP-seq (seedling)
- CCS52A2 (AT4G11920), cell cycle switch protein 52 A2: ChIP-seq (seedling)
- AT4G12005, uncharacterized protein: ChIP-seq (seedling)
- WRKY19 (AT4G12020), protein kinase family protein: ChIP-seq (seedling)
- AT4G12050, Putative AT-hook DNA-binding family protein: ChIP-seq (seedling)
- Hop3 (AT4G12400), stress-inducible protein: ChIP-seq (seedling)
- AT4G12530, Bifunctional inhibitor/lipid-transfer protein/seed storage 2S albumin superfamily protein: ChIP-seq (seedling)
- ORC1B (AT4G12620), origin of replication complex 1B: ChIP-seq (seedling)
- scpl20 (AT4G12910), serine carboxypeptidase-like 20: ChIP-seq (seedling)
- YUC2 (AT4G13260), Flavin-binding monooxygenase family protein: ChIP-seq (seedling)
- AT4G14310, Transducin/WD40 repeat-like superfamily protein: ChIP-seq (seedling)
- AT4G14730, Bax inhibitor-1 family protein: ChIP-seq (seedling)
- AO1 (AT4G14940), amine oxidase 1: ChIP-seq (seedling)
- AT4G15240, glycosyltransferase (DUF604): ChIP-seq (seedling)
- ATOEP16-2 (AT4G16160), Mitochondrial import inner membrane translocase subunit Tim17/Tim22/Tim23 family protein: ChIP-seq (seedling)
- AT4G16470, Tetratricopeptide repeat (TPR)-like superfamily protein: ChIP-seq (seedling)
- AT4G17180, O-Glycosyl hydrolases family 17 protein: ChIP-seq (seedling)
- AT4G17245, RING/U-box superfamily protein: ChIP-seq (seedling)
- AT4G17470, alpha/beta-Hydrolases superfamily protein: ChIP-seq (seedling)
- UCH3 (AT4G17510), ubiquitin C-terminal hydrolase 3: ChIP-seq (seedling)
- AT4G17760, PCNA domain-containing protein: ChIP-seq (seedling)
- AT4G18440, L-Aspartase-like family protein: ChIP-seq (seedling)
- AT4G18490, uncharacterized protein: ChIP-seq (seedling)
- AT4G19140, exopolysaccharide production negative regulator: ChIP-seq (seedling)
- CYP707A1 (AT4G19230), cytochrome P450, family 707, subfamily A, polypeptide 1: ChIP-seq (seedling)
- AT4G19985, Acyl-CoA N-acyltransferases (NAT) superfamily protein: ChIP-seq (seedling)
- AT4G20860, FAD-binding Berberine family protein: ChIP-seq (seedling)
- DDB1B (AT4G21100), damaged DNA binding protein 1B: ChIP-seq (seedling)
- ATERDJ2B (AT4G21180), DnaJ / Sec63 Brl domains-containing protein: ChIP-seq (seedling)
- AT4G21310, transmembrane protein, putative (DUF1218): ChIP-seq (seedling)
- PUB8 (AT4G21350), plant U-box 8: ChIP-seq (seedling)
- CRK29 (AT4G21410), cysteine-rich RLK (RECEPTOR-like protein kinase) 29: ChIP-seq (seedling)
- SPHK2 (AT4G21534), Diacylglycerol kinase family protein: ChIP-seq (seedling)
- MSRB9 (AT4G21850), methionine sulfoxide reductase B9: ChIP-seq (seedling)
- AT4G22285, Ubiquitin C-terminal hydrolases superfamily protein: ChIP-seq (seedling)
- EMB1290 (AT4G23250), cysteine-rich receptor-like protein kinase 17: ChIP-seq (seedling)
- 3xHMG-box2 (AT4G23800), HMG (high mobility group) box protein: ChIP-seq (seedling)
- AT4G23930, Late embryogenesis abundant (LEA) hydroxyproline-rich glycoprotein family: ChIP-seq (seedling)
- FtsHi1 (AT4G23940), FtsH extracellular protease family: ChIP-seq (seedling)
- TRE1 (AT4G24040), trehalase 1: ChIP-seq (seedling)
- AT4G24340, Phosphorylase superfamily protein: ChIP-seq (seedling)
- AT4G24370, uncharacterized protein: ChIP-seq (seedling)
- AT4G24380, dihydrofolate reductase: ChIP-seq (seedling)
- DIC2 (AT4G24570), dicarboxylate carrier 2: ChIP-seq (seedling)
- AT4G24820, 26S proteasome regulatory subunit Rpn7: ChIP-seq (seedling)
- AT4G25719, ncRNA: ChIP-seq (seedling)
- AT4G26230, Ribosomal protein L31e family protein: ChIP-seq (seedling)
- AT4G26255, ncRNA: ChIP-seq (seedling)
- AT4G26770, Phosphatidate cytidylyltransferase family protein: ChIP-seq (seedling)
- SUMO1 (AT4G26840), small ubiquitin-like modifier 1: ChIP-seq (seedling)
- AT4G27270, Quinone reductase family protein: ChIP-seq (seedling)
- AT4G27350, membrane lipoprotein lipid attachment site-like protein, putative (DUF1223): ChIP-seq (seedling)
- AT4G28360, Ribosomal protein L22p/L17e family protein: ChIP-seq (seedling)
- PSAE-1 (AT4G28750), Photosystem I reaction centre subunit IV / PsaE protein: ChIP-seq (seedling)
- AT4G29100, basic helix-loop-helix (bHLH) DNA-binding superfamily protein: ChIP-seq (seedling)
- AT4G29520, nucleophosmin: ChIP-seq (seedling)
- PLP8 (AT4G29800), PATATIN-like protein 8: ChIP-seq (seedling)
- MTO2 (AT4G29840), Pyridoxal-5'-phosphate-dependent enzyme family protein: ChIP-seq (seedling)
- AT4G30470, NAD(P)-binding Rossmann-fold superfamily protein: ChIP-seq (seedling)
- BRS1 (AT4G30610), alpha/beta-Hydrolases superfamily protein: ChIP-seq (seedling)
- AT4G30650, Low temperature and salt responsive protein family: ChIP-seq (seedling)
- AT4G30660, Low temperature and salt responsive protein family: ChIP-seq (seedling)
- SDG4 (AT4G30860), SET domain group 4: ChIP-seq (seedling)
- AT4G31100, wall-associated kinase: ChIP-seq (seedling)
- AT4G31150, endonuclease V family protein: ChIP-seq (seedling)
- AT4G31200, SWAP (Suppressor-of-White-APricot)/surp RNA-binding domain-containing protein: ChIP-seq (seedling)
- AT4G31210, DNA topoisomerase, type IA, core: ChIP-seq (seedling)
- AT4G31330, transmembrane protein, putative (Protein of unknown function, DUF599): ChIP-seq (seedling)
- ACDO1 (AT4G31390), Protein kinase superfamily protein: ChIP-seq (seedling)
- AT4G31650, Transcriptional factor B3 family protein: ChIP-seq (seedling)
- AT4G32272, Nucleotide/sugar transporter family protein: ChIP-seq (seedling)
- MEF8S (AT4G32450), Pentatricopeptide repeat (PPR) superfamily protein: ChIP-seq (seedling)
- AT4G32680, uncharacterized protein: ChIP-seq (seedling)
- GLB3 (AT4G32690), hemoglobin 3: ChIP-seq (seedling)
- AT4G33620, Cysteine proteinases superfamily protein: ChIP-seq (seedling)
- AT4G33840, Glycosyl hydrolase family 10 protein: ChIP-seq (seedling)
- AT4G33945, ARM repeat superfamily protein: ChIP-seq (seedling)
- RRTF1 (AT4G34410), redox responsive transcription factor 1: ChIP-seq (seedling)
- AT4G35410, Clathrin adaptor complex small chain family protein: ChIP-seq (seedling)
- IDH-III (AT4G35650), isocitrate dehydrogenase III: ChIP-seq (seedling)
- AT4G35980, uncharacterized protein: ChIP-seq (seedling)
- AT4G35985, Senescence/dehydration-associated protein-like protein: ChIP-seq (seedling)
- AT4G35987, S-adenosyl-L-methionine-dependent methyltransferases superfamily protein: ChIP-seq (seedling)
- AT4G36105, polyamine-modulated factor 1-binding protein: ChIP-seq (seedling)
- AT4G36130, Ribosomal protein L2 family: ChIP-seq (seedling)
- AT4G36390, Methylthiotransferase: ChIP-seq (seedling)
- AT4G36470, S-adenosyl-L-methionine-dependent methyltransferases superfamily protein: ChIP-seq (seedling)
- AT4G36600, Late embryogenesis abundant (LEA) protein: ChIP-seq (seedling)
- HOS3-1 (AT4G36830), GNS1/SUR4 membrane protein family: ChIP-seq (seedling)
- AT4G37710, VQ motif-containing protein: ChIP-seq (seedling)
- HAT22 (AT4G37790), Homeobox-leucine zipper protein family: ChIP-seq (seedling)
- CGL1 (AT4G38240), alpha-1,3-mannosyl-glycoprotein beta-1,2-N-acetylglucosaminyltransferase: ChIP-seq (seedling)
- AT4G38640, Plasma-membrane choline transporter family protein: ChIP-seq (seedling)
- AT4G38820, uncharacterized protein: ChIP-seq (seedling)
- CRK26 (AT4G38830), cysteine-rich RLK (RECEPTOR-like protein kinase) 26: ChIP-seq (seedling)
- BPC5 (AT4G38910), basic pentacysteine 5: ChIP-seq (seedling)
- AT4G39130, Dehydrin family protein: ChIP-seq (seedling)
- AT4G39230, NmrA-like negative transcriptional regulator family protein: ChIP-seq (seedling)
- AT4G39380, TSL-kinase interacting-like protein: ChIP-seq (seedling)
- AT4G39550, Galactose oxidase/kelch repeat superfamily protein: ChIP-seq (seedling)
- AT4G39580, Galactose oxidase/kelch repeat superfamily protein: ChIP-seq (seedling)
- AT4G39795, hypothetical protein (DUF581): ChIP-seq (seedling)
- CYP79B2 (AT4G39950), cytochrome P450, family 79, subfamily B, polypeptide 2: ChIP-seq (seedling)
- AT5G01030, enolase, putative (DUF3527): ChIP-seq (seedling)
- AT5G01420, Glutaredoxin family protein: ChIP-seq (seedling)
- PCS1 (AT5G02190), Eukaryotic aspartyl protease family protein: ChIP-seq (seedling)
- AT5G02830, Tetratricopeptide repeat (TPR)-like superfamily protein: ChIP-seq (seedling)
- AT5G02860, Pentatricopeptide repeat (PPR) superfamily protein: ChIP-seq (seedling)
- AT5G02870, Ribosomal protein L4/L1 family: ChIP-seq (seedling)
- IMPA-9 (AT5G03070), importin alpha isoform 9: ChIP-seq (seedling)
- CDC25 (AT5G03455), Rhodanese/Cell cycle control phosphatase superfamily protein: ChIP-seq (seedling)
- PTL (AT5G03680), Duplicated homeodomain-like superfamily protein: ChIP-seq (seedling)
- AT5G03970, F-box associated ubiquitination effector family protein: ChIP-seq (seedling)
- AT5G04000, uncharacterized protein: ChIP-seq (seedling)
- AT5G04480, UDP-Glycosyltransferase superfamily protein: ChIP-seq (seedling)
- AT5G04500, glycosyltransferase family protein 47: ChIP-seq (seedling)
- AT5G05200, Protein kinase superfamily protein: ChIP-seq (seedling)
- AT5G05370, Cytochrome b-c1 complex, subunit 8 protein: ChIP-seq (seedling)
- AT5G05435, ncRNA: ChIP-seq (seedling)
- AT5G05510, Mad3/BUB1 homology region 1: ChIP-seq (seedling)
- NFXL2 (AT5G05660), NF-X1-type zinc finger protein NFXL2: ChIP-seq (seedling)
- AT5G05890, UDP-Glycosyltransferase superfamily protein: ChIP-seq (seedling)
- AT5G06410, DNAJ heat shock N-terminal domain-containing protein: ChIP-seq (seedling)
- AT5G06740, Concanavalin A-like lectin protein kinase family protein: ChIP-seq (seedling)
- AT5G07090, Ribosomal protein S4 (RPS4A) family protein: ChIP-seq (seedling)
- AT5G07340, Calreticulin family protein: ChIP-seq (seedling)
- AT5G08110, UBQ, helicase-c and DEAD-like helicase domain-containing protein: ChIP-seq (seedling)
- PK3 (AT5G08160), serine/threonine protein kinase 3: ChIP-seq (seedling)
- EMB1873 (AT5G08170), porphyromonas-type peptidyl-arginine deiminase family protein: ChIP-seq (seedling)
- AT5G08415, Radical SAM superfamily protein: ChIP-seq (seedling)
- AT5G08450, zinc finger CCCH domain protein: ChIP-seq (seedling)
- AT5G08460, GDSL-like Lipase/Acylhydrolase superfamily protein: ChIP-seq (seedling)
- AT5G08565, Transcription initiation Spt4-like protein: ChIP-seq (seedling)
- PDE340 (AT5G08610), P-loop containing nucleoside triphosphate hydrolases superfamily protein: ChIP-seq (seedling)
- KIWI (AT5G09250), ssDNA-binding transcriptional regulator: ChIP-seq (seedling)
- VPS20.2 (AT5G09260), vacuolar protein sorting-associated protein 20.2: ChIP-seq (seedling)
- AT5G10310, EPIDERMAL PATTERNING FACTOR-like protein: ChIP-seq (seedling)
- AT5G10390, Histone superfamily protein: ChIP-seq (seedling)
- KAC1 (AT5G10470), kinesin like protein for actin based chloroplast movement 1: ChIP-seq (seedling)
- AT5G10745, uncharacterized protein: ChIP-seq (seedling)
- AT5G10820, Major facilitator superfamily protein: ChIP-seq (seedling)
- EMP1 (AT5G10840), Endomembrane protein 70 protein family: ChIP-seq (seedling)
- UAP56b (AT5G11200), DEAD/DEAH box RNA helicase family protein: ChIP-seq (seedling)
- AT5G11330, FAD/NAD(P)-binding oxidoreductase family protein: ChIP-seq (seedling)
- AT5G11340, Acyl-CoA N-acyltransferases (NAT) superfamily protein: ChIP-seq (seedling)
- AT5G11620, SWIM zinc finger family protein / mitogen-activated protein kinase kinase kinase (MAPKKK)-like protein: ChIP-seq (seedling)
- NOXY2 (AT5G11630), uncharacterized protein: ChIP-seq (seedling)
- AT5G12150, Rho GTPase activation protein (RhoGAP) with PH domain-containing protein: ChIP-seq (seedling)
- AT5G12320, ankyrin repeat family protein: ChIP-seq (seedling)
- AAC2 (AT5G13490), ADP/ATP carrier 2: ChIP-seq (seedling)
- GUN5 (AT5G13630), magnesium-chelatase subunit chlH, chloroplast, putative / Mg-protoporphyrin IX chelatase, putative (CHLH): ChIP-seq (seedling)
- AT5G14011: ChIP-seq (seedling)
- COP13 (AT5G14250), Proteasome component (PCI) domain protein: ChIP-seq (seedling)
- AT5G14900, helicase associated (HA2) domain-containing protein: ChIP-seq (seedling)
- AT5G15500, Ankyrin repeat family protein: ChIP-seq (seedling)
- BCCP2 (AT5G15530), biotin carboxyl carrier protein 2: ChIP-seq (seedling)
- AT5G15820, RING/U-box superfamily protein: ChIP-seq (seedling)
- AT5G16250, uncharacterized protein: ChIP-seq (seedling)
- UCH1 (AT5G16310), Peptidase C12, ubiquitin carboxyl-terminal hydrolase 1: ChIP-seq (seedling)
- AT5G16350, O-acyltransferase (WSD1-like) family protein: ChIP-seq (seedling)
- TIC40 (AT5G16620), hydroxyproline-rich glycoprotein family protein: ChIP-seq (seedling)
- TERT (AT5G16850), telomerase reverse transcriptase: ChIP-seq (seedling)
- AT5G16860, Tetratricopeptide repeat (TPR)-like superfamily protein: ChIP-seq (seedling)
- AT5G16870, Peptidyl-tRNA hydrolase II (PTH2) family protein: ChIP-seq (seedling)
- AT5G16950, krueppel-like factor: ChIP-seq (seedling)
- SDG40 (AT5G17240), SET domain group 40: ChIP-seq (seedling)
- APG5 (AT5G17290), autophagy protein Apg5 family: ChIP-seq (seedling)
- WOX12 (AT5G17810), WUSCHEL related homeobox 12: ChIP-seq (seedling)
- AT5G18700, kinase family with ARM repeat domain-containing protein: ChIP-seq (seedling)
- AT5G18710, DNAJ heat shock amino-terminal domain protein, putative (DUF3444): ChIP-seq (seedling)
- AT5G18920, Cox19-like CHCH family protein: ChIP-seq (seedling)
- AT5G18940, Mo25 family protein: ChIP-seq (seedling)
- AT5G18950, Tetratricopeptide repeat (TPR)-like superfamily protein: ChIP-seq (seedling)
- FRS12 (AT5G18960), FAR1-related sequence 12: ChIP-seq (seedling)
- AT5G19440, NAD(P)-binding Rossmann-fold superfamily protein: ChIP-seq (seedling)
- AT5G19870, transmembrane epididymal protein (DUF716): ChIP-seq (seedling)
- AT5G20100, plant/protein: ChIP-seq (seedling)
- AT5G20120, testis- and ovary-specific PAZ domain protein: ChIP-seq (seedling)
- AT5G20180, Ribosomal protein L36: ChIP-seq (seedling)
- AT5G20400, 2-oxoglutarate (2OG) and Fe(II)-dependent oxygenase superfamily protein: ChIP-seq (seedling)
- GER3 (AT5G20630), germin 3: ChIP-seq (seedling)
- AO1 (AT5G20960), aldehyde oxidase 1: ChIP-seq (seedling)
- NdhU (AT5G21430), Chaperone DnaJ-domain superfamily protein: ChIP-seq (seedling)
- DPB2 (AT5G22110), DNA polymerase epsilon subunit B2: ChIP-seq (seedling)
- AT5G22270, uncharacterized protein: ChIP-seq (seedling)
- RIN1 (AT5G22330), P-loop containing nucleoside triphosphate hydrolases superfamily protein: ChIP-seq (seedling)
- AT5G22440, Ribosomal protein L1p/L10e family: ChIP-seq (seedling)
- AT5G22608, uncharacterized protein: ChIP-seq (seedling)
- AT5G22730, F-box/RNI-like/FBD-like domains-containing protein: ChIP-seq (seedling)
- RAD5 (AT5G22750), DNA/RNA helicase protein: ChIP-seq (seedling)
- AT5G22840, Protein kinase superfamily protein: ChIP-seq (seedling)
- HTB2 (AT5G22880), histone B2: ChIP-seq (seedling)
- F8H (AT5G22940), glucuronoxylan glucuronosyltransferase, putative: ChIP-seq (seedling)
- MYB37 (AT5G23000), myb domain protein 37: ChIP-seq (seedling)
- CDF1 (AT5G23040), cell growth defect factor-like protein (DUF3353): ChIP-seq (seedling)
- TGH (AT5G23080), SWAP (Suppressor-of-White-APricot)/surp domain-containing protein: ChIP-seq (seedling)
- HMGB6 (AT5G23420), high-mobility group box 6: ChIP-seq (seedling)
- RUP2 (AT5G23730), Transducin/WD40 repeat-like superfamily protein: ChIP-seq (seedling)
- RPS11-BETA (AT5G23740), ribosomal protein S11-beta: ChIP-seq (seedling)
- AT5G23840, MD-2-related lipid recognition domain-containing protein: ChIP-seq (seedling)
- SQP2 (AT5G24140), squalene monooxygenase 2: ChIP-seq (seedling)
- ATXR6 (AT5G24330), TRITHORAX-RELATED PROTEIN 6: ChIP-seq (seedling)
- AT5G24640, uncharacterized protein: ChIP-seq (seedling)
- LSU2 (AT5G24660), response to low sulfur 2: ChIP-seq (seedling)
- AT5G24760, GroES-like zinc-binding dehydrogenase family protein: ChIP-seq (seedling)
- GDU5 (AT5G24920), glutamine dumper 5: ChIP-seq (seedling)
- AT5G25265, Hyp O-arabinosyltransferase-like protein: ChIP-seq (seedling)
- AT5G25990, core-2/I-branching beta-1,6-N-acetylglucosaminyltransferase family protein: ChIP-seq (seedling)
- AT5G26010, Protein phosphatase 2C family protein: ChIP-seq (seedling)
- SYP41 (AT5G26980), syntaxin of plants 41: ChIP-seq (seedling)
- AT5G27550, P-loop containing nucleoside triphosphate hydrolases superfamily protein: ChIP-seq (seedling)
- DEG14 (AT5G27660), Trypsin family protein with PDZ domain-containing protein: ChIP-seq (seedling)
- CYSD2 (AT5G28020), cysteine synthase D2: ChIP-seq (seedling)
- AT5G28040, DNA-binding storekeeper protein-related transcriptional regulator: ChIP-seq (seedling)
- AT5G33300, chromosome-associated kinesin-like protein: ChIP-seq (seedling)
- AT5G35732, uncharacterized protein: ChIP-seq (seedling)
- AT5G36920, uncharacterized protein: ChIP-seq (seedling)
- AT5G36925, uncharacterized protein: ChIP-seq (seedling)
- AT5G38340, Disease resistance protein (TIR-NBS-LRR class) family: ChIP-seq (seedling)
- AT5G38550, Mannose-binding lectin superfamily protein: ChIP-seq (seedling)
- AT5G38640, NagB/RpiA/CoA transferase-like superfamily protein: ChIP-seq (seedling)
- AT5G38890, Nucleic acid-binding, OB-fold-like protein: ChIP-seq (seedling)
- AIG2L (AT5G39720), avirulence induced protein 2 like protein: ChIP-seq (seedling)
- AT5G39800, Mitochondrial ribosomal protein L27: ChIP-seq (seedling)
- ERA1 (AT5G40280), Prenyltransferase family protein: ChIP-seq (seedling)
- AT5G40348, ncRNA: ChIP-seq (seedling)
- EMB3012 (AT5G40480), embryo defective 3012: ChIP-seq (seedling)
- AT5G41270, RNase P Rpr2/Rpp21 subunit domain protein: ChIP-seq (seedling)
- AT5G41300, Receptor-like protein kinase-related family protein: ChIP-seq (seedling)
- AT5G41640, hypothetical protein (DUF626): ChIP-seq (seedling)
- AT5G41650, Lactoylglutathione lyase / glyoxalase I family protein: ChIP-seq (seedling)
- AT5G42330, uncharacterized protein: ChIP-seq (seedling)
- AT5G42765, plasma membrane fusion protein: ChIP-seq (seedling)
- AT5G42770, Maf-like protein: ChIP-seq (seedling)
- AT5G43100, Eukaryotic aspartyl protease family protein: ChIP-seq (seedling)
- ZF3 (AT5G43170), zinc-finger protein 3: ChIP-seq (seedling)
- AT5G43403, ncRNA: ChIP-seq (seedling)
- AT5G43910, pfkB-like carbohydrate kinase family protein: ChIP-seq (seedling)
- AT5G44320, Eukaryotic translation initiation factor 3 subunit 7 (eIF-3): ChIP-seq (seedling)
- AT5G44390, FAD-binding Berberine family protein: ChIP-seq (seedling)
- MORF4 (AT5G44780), high molecular weight subunit-like glutenin: ChIP-seq (seedling)
- AT5G44910, Toll-Interleukin-Resistance (TIR) domain family protein: ChIP-seq (seedling)
- AT5G45275, Major facilitator superfamily protein: ChIP-seq (seedling)
- AT5G45440, P-loop containing nucleoside triphosphate hydrolases superfamily protein: ChIP-seq (seedling)
- AT5G45720, AAA-type ATPase family protein: ChIP-seq (seedling)
- MCM3 (AT5G46280), Minichromosome maintenance (MCM2/3/5) family protein: ChIP-seq (seedling)
- AT5G46840, RNA-binding (RRM/RBD/RNP motifs) family protein: ChIP-seq (seedling)
- AT5G46915, transcriptional factor B3 family protein: ChIP-seq (seedling)
- AT5G46920, Intron maturase, type II family protein: ChIP-seq (seedling)
- PGLP2 (AT5G47760), 2-phosphoglycolate phosphatase 2: ChIP-seq (seedling)
- GFA2 (AT5G48030), gametophytic factor 2: ChIP-seq (seedling)
- AT5G48040, Ubiquitin carboxyl-terminal hydrolase family protein: ChIP-seq (seedling)
- AT5G48470, uncharacterized protein: ChIP-seq (seedling)
- AT5G48657, defense protein-like protein: ChIP-seq (seedling)
- HCT (AT5G48930), hydroxycinnamoyl-CoA shikimate/quinate hydroxycinnamoyl transferase: ChIP-seq (seedling)
- GEX2 (AT5G49150), gamete expressed 2: ChIP-seq (seedling)
- AT5G49152, ncRNA: ChIP-seq (seedling)
- AT5G49170, uncharacterized protein: ChIP-seq (seedling)
- AT5G50361, uncharacterized protein: ChIP-seq (seedling)
- TIM8 (AT5G50810), translocase inner membrane subunit 8: ChIP-seq (seedling)
- FUM2 (AT5G50950), FUMARASE 2: ChIP-seq (seedling)
- AT5G51190, Integrase-type DNA-binding superfamily protein: ChIP-seq (seedling)
- LTI65 (AT5G52300), CAP160 protein: ChIP-seq (seedling)
- LTI78 (AT5G52310), low-temperature-responsive protein 78 (LTI78) / desiccation-responsive protein 29A (RD29A): ChIP-seq (seedling)
- AT5G52380, VASCULAR-RELATED NAC-DOMAIN 6: ChIP-seq (seedling)
- AT5G52410, oxidoreductase/transition metal ion-binding protein: ChIP-seq (seedling)
- EDA41 (AT5G52460), FBD, F-box and Leucine Rich Repeat domains containing protein: ChIP-seq (seedling)
- FIB1 (AT5G52470), fibrillarin 1: ChIP-seq (seedling)
- BETA-OHASE 2 (AT5G52570), beta-carotene hydroxylase 2: ChIP-seq (seedling)
- AT5G52930, hypothetical protein (DUF295): ChIP-seq (seedling)
- AT5G52950, LIM domain protein: ChIP-seq (seedling)
- AGP22 (AT5G53250), arabinogalactan protein 22: ChIP-seq (seedling)
- AT5G53270, Seed maturation protein: ChIP-seq (seedling)
- ACBP1 (AT5G53470), acyl-CoA binding protein 1: ChIP-seq (seedling)
- GRF7 (AT5G53660), growth-regulating factor 7: ChIP-seq (seedling)
- AT5G53740, uncharacterized protein: ChIP-seq (seedling)
- AT5G53880, uncharacterized protein: ChIP-seq (seedling)
- AT5G54050, Cysteine/Histidine-rich C1 domain family protein: ChIP-seq (seedling)
- U3D (AT5G54075), ncRNA: ChIP-seq (seedling)
- AT5G54970, uncharacterized protein: ChIP-seq (seedling)
- AT5G55220, trigger factor type chaperone family protein: ChIP-seq (seedling)
- IAMT1 (AT5G55250), IAA carboxylmethyltransferase 1: ChIP-seq (seedling)
- AT5G55370, MBOAT (membrane bound O-acyl transferase) family protein: ChIP-seq (seedling)
- AT5G56220, P-loop containing nucleoside triphosphate hydrolases superfamily protein: ChIP-seq (seedling)
- AT5G56310, Pentatricopeptide repeat (PPR) superfamily protein: ChIP-seq (seedling)
- MT1B (AT5G56795), metallothionein 1B: ChIP-seq (seedling)
- AT5G56800, Protein with RNI-like/FBD-like domain: ChIP-seq (seedling)
- AT5G56990, proteinase inhibitor I25, cystatin, motif protein: ChIP-seq (seedling)
- ATLIG4 (AT5G57160), DNA ligase IV: ChIP-seq (seedling)
- AT5G57760, uncharacterized protein: ChIP-seq (seedling)
- MPS1 (AT5G57880), multipolar spindle 1: ChIP-seq (seedling)
- TTL (AT5G58220), transthyretin-like protein: ChIP-seq (seedling)
- AT5G58410, HEAT/U-box domain-containing protein: ChIP-seq (seedling)
- AT5G59400, PGR5-like A protein: ChIP-seq (seedling)
- AT5G60142, AP2/B3-like transcriptional factor family protein: ChIP-seq (seedling)
- AT5G60150, uncharacterized protein: ChIP-seq (seedling)
- AT5G60290, uncharacterized protein: ChIP-seq (seedling)
- AT5G60610, F-box/RNI-like superfamily protein: ChIP-seq (seedling)
- AT5G61220, LYR family of Fe/S cluster biogenesis protein: ChIP-seq (seedling)
- AT5G61490, uncharacterized protein: ChIP-seq (seedling)
- AT5G62820, Uncharacterized protein family (UPF0497): ChIP-seq (seedling)
- GRXC1 (AT5G63030), Thioredoxin superfamily protein: ChIP-seq (seedling)
- AT5G63060, Sec14p-like phosphatidylinositol transfer family protein: ChIP-seq (seedling)
- NDPK2 (AT5G63310), nucleoside diphosphate kinase 2: ChIP-seq (seedling)
- AT5G63380, AMP-dependent synthetase and ligase family protein: ChIP-seq (seedling)
- AT5G63440, hypothetical protein (DUF167): ChIP-seq (seedling)
- AT5G63830, HIT-type Zinc finger family protein: ChIP-seq (seedling)
- RSW3 (AT5G63840), Glycosyl hydrolases family 31 protein: ChIP-seq (seedling)
- TOP3A (AT5G63920), topoisomerase 3alpha: ChIP-seq (seedling)
- AT5G64160, plant/protein: ChIP-seq (seedling)
- AT5G64170, dentin sialophosphoprotein-like protein: ChIP-seq (seedling)
- EC1.5 (AT5G64720), Egg cell-secreted-like protein (DUF1278): ChIP-seq (seedling)
- AT5G64730, Transducin/WD40 repeat-like superfamily protein: ChIP-seq (seedling)
- PROPEP2 (AT5G64890), elicitor peptide 2 precursor: ChIP-seq (seedling)
- LINC4 (AT5G65770), branched-chain amino acid aminotransferase 5 / branched-chain amino acid transaminase 5 (BCAT5);little nuclei4: ChIP-seq (seedling)
- ATBCAT-5 (AT5G65780), branched-chain amino acid aminotransferase 5 / branched-chain amino acid transaminase 5 (BCAT5): ChIP-seq (seedling)
- AT5G66005, uncharacterized protein: ChIP-seq (seedling)
- ATSAC1B (AT5G66020), Phosphoinositide phosphatase family protein: ChIP-seq (seedling)
- AT5G66290, uncharacterized protein: ChIP-seq (seedling)
- AT5G66520, Tetratricopeptide repeat (TPR)-like superfamily protein: ChIP-seq (seedling)
- AT5G66558, ncRNA: ChIP-seq (seedling)
- CHR1 (AT5G66750), chromatin remodeling 1: ChIP-seq (seedling)
- SDH1-1 (AT5G66760), succinate dehydrogenase 1-1: ChIP-seq (seedling)
- ICU2 (AT5G67100), DNA-directed DNA polymerase: ChIP-seq (seedling)
- FRO1 (AT5G67590), ferric reduction oxidase 1: ChIP-seq (seedling)
- AT1G78450, SOUL heme-binding family protein: ChIP-seq (seedling), motif
- AT3G14170, hypothetical protein (DUF936): ChIP-seq (seedling), motif
- AT3G51320, Pentatricopeptide repeat (PPR) superfamily protein: ChIP-seq (seedling), motif, motif_CE
- AT3G51325, RING/U-box superfamily protein: ChIP-seq (seedling), motif, motif_CE
- AT3G56120, S-adenosyl-L-methionine-dependent methyltransferases superfamily protein: ChIP-seq (seedling), motif, motif_CE
- AT4G22753: ChIP-seq (seedling), motif, motif_CE
- PSBP-2 (AT2G30790), photosystem II subunit P-2: ChIP-seq (seedling), motif, motif_CE, motif_DGF (seed coat)
- AT2G30740, Protein kinase superfamily protein: ChIP-seq (seedling), motif, motif_CE, motif_DGF (seedling)
- AT3G21781, ncRNA: ChIP-seq (seedling), motif, motif_CE, motif_DGF (seedling)
- AT4G10270, Wound-responsive family protein: ChIP-seq (seedling), motif, motif_CE, motif_DGF (seedling)
- AT4G31260, uncharacterized protein: ChIP-seq (seedling), motif, motif_CE, motif_DGF (seedling)
- AT5G48760, Ribosomal protein L13 family protein: ChIP-seq (seedling), motif, motif_DGF (root non hair)
- AT4G39600, Galactose oxidase/kelch repeat superfamily protein: ChIP-seq (seedling), motif, motif_DGF (seed coat)
- AT5G58090, O-Glycosyl hydrolases family 17 protein: ChIP-seq (seedling), motif, motif_DGF (seed coat)
- AT1G27385, phosphoribosylformylglycinamidine synthase: ChIP-seq (seedling), motif, motif_DGF (seedling)
